Farnesylfarnesylgeraniol (cpd02557) in ModelSEED biochemistry

formula C40H65O7P2, charge -3, mass 720.0; SMILES CC(C)=CCC/C(C)=C/CC/C(C)=C/CC/C(C)=C/CC/C(C)=C/CC/C(C)=C/CC/C(C)=C/CC/C(C)=C/COP(=O)([O-])OP(=O)([O-])[O-]; InChIKey IKKLDISSULFFQO-DJMILUHSSA-K

Synonyms: (2E,6E,10E,14E,18E,22E,26E)-3,7,11,15,19,23,27,31-octamethyldotriaconta-2,6,10,14,18,22,26,30-octaen-1-yl diphosphate; OPP; all-trans-octaprenyl diphosphate; all-trans-Octaprenyl diphosphate; all-trans-Octaprenyldiphosphate; all-trans-octaprenyl diphosphate dianion; farnesylfarnesylgeranyl-PP; octaprenyl diphosphate

KEGG C04146; MetaCyc OCTAPRENYL-DIPHOSPHATE; ChEBI 57711; BiGG octdp, octdp_5

Formed in:
- 5 Isopentenyldiphosphate + Farnesyldiphosphate => 5 PPi + Farnesylfarnesylgeraniol (rxn09037, EC 2.5.1.90)
- Farnesylfarnesylgeraniol [inside] <=> Farnesylfarnesylgeraniol [outside] (rxn09732)
- Isopentenyldiphosphate + all-trans-Heptaprenyl diphosphate => PPi + Farnesylfarnesylgeraniol (rxn12008, EC 2.5.1.-)
- H2O [inside] + ATP [inside] + Farnesylfarnesylgeraniol [inside] => ADP [inside] + Phosphate [inside] + H+ [inside] + Farnesylfarnesylgeraniol [outside] (rxn37989, EC 3.6.3.1)
Consumed in:
- Isopentenyldiphosphate + Farnesylfarnesylgeraniol => PPi + all-trans-Heptaprenyl diphosphate + (-)-beta-Phellandrene (rxn03890, EC 2.5.1.11)
- 4-Hydroxybenzoate + Farnesylfarnesylgeraniol => PPi + 3-Octaprenyl-4-hydroxybenzoate (rxn03893, EC 2.5.1.-, 2.5.1.39)
- Isopentenyldiphosphate + Farnesylfarnesylgeraniol => PPi + Solanesyl diphosphate (rxn05028, EC 2.5.1.-, 2.5.1.84)
- Isopentenyldiphosphate + Farnesylfarnesylgeraniol => PPi + all-trans-Heptaprenyl diphosphate (rxn06941, EC 2.5.1.11)
- 1-4-Dihydroxy-2-naphthoate + Farnesylfarnesylgeraniol <=> CO2 + PPi + 2dmmq7 (rxn06943, EC 2.5.1.74)
- H+ + 1-4-Dihydroxy-2-naphthoate + Farnesylfarnesylgeraniol => CO2 + PPi + 2-Demethylmenaquinol 8 (rxn08333, EC 2.5.1.74)
- 4-Hydroxybenzoate + Farnesylfarnesylgeraniol <=> PPi + 3-Octaprenyl-4-hydroxybenzoate (5 repeating units) (rxn09574, EC 2.5.1.39)
- 1-4-Dihydroxy-2-naphthoate + Farnesylfarnesylgeraniol => CO2 + PPi + H+ + 2-Demethylmenaquinone 8 (rxn10093)
- 1-4-Dihydroxy-2-naphthoate + Farnesylfarnesylgeraniol <=> CO2 + PPi + H+ + 2-Demethylmenaquinone6 (rxn10846)
- H+ + Farnesylfarnesylgeraniol + 1,4-Dihydroxy-6-naphthoate => CO2 + PPi + 2-Demethylmenaquinol 8 (rxn20985, EC 2.5.1.-)
- 37 1-4-Dihydroxy-2-naphthoate + 14 Farnesylfarnesylgeraniol <=> 27 CO2 + 14 PPi + 121 H+ + 47 2dmmq7 (rxn31476)
- Farnesylfarnesylgeraniol + 1,4-Dihydroxy-6-naphthoate => PPi + 6-carboxy-2-demethylmenaquinol-8 (rxn59336)